A KEGG ortholog group

Diseases:
Primary ciliary dyskinesia (H00564)

Functional classification:
KEGG Orthology (KO) > Brite Hierarchies > Protein families: signaling and cellular processes > Cilium and associated proteins
Cilium and associated proteins > Motile cilia and associated proteins > Nexin-dynein regulatory complex

The ortholog described above: dynein regulatory complex subunit 2
KEGG ortholog K23728
Symbol: CCDC65, DRC2

Genes in model organisms:
Homo sapiens (human): DRC2
Mus musculus (house mouse): Drc2
Drosophila melanogaster (fruit fly): CG10510, CG30259
Rattus norvegicus (rat): Drc2
Danio rerio (zebrafish): drc2

References:
Zheng Y et al. Cloning and characterization of a novel sperm tail protein, NYD-SP28. Int J Mol Med 18:1119-25 (2006) PMID:17089017
